PPARA/RXRA signaling pathway expression among 2,102 DEG due to IMI with Streptococcus uberis
Gene network and pathway analysis of bovine mammary tissue challenged with Streptococcus uberis reveals induction of cell proliferation and inhibition of PPARγ signaling as potential mechanism for the negative relationships between immune response and lipid metabolism. Kasey M Moyes, et al. BMC Genomics. 2009;10:542-542. PMC2784807, F4

PPARα/RXRα signaling pathway expression among 2,102 DEG due to IMI with Streptococcus uberis. Red denotes up-regulation and green down-regulation of the gene.
